L-histidine biosynthesis in Phaffia rhodozyma (Yeast) (Xanthophyllomyces dendrorhous)

Class: Amino-acid biosynthesis

Sub-pathway: L-histidine from 5-phospho-alpha-D-ribose 1-diphosphate
Step 6 of 9: Imidazoleglycerol-phosphate dehydratase, gene HIS3, UniProt O94153, EC 4.2.1.19
  D-erythro-1-(imidazol-4-yl)glycerol 3-phosphate = 3-(imidazol-4-yl)-2-oxopropyl phosphate + H2O [RHEA:11040]
